MIR4697 (Homo sapiens): relations recorded in Comparative Toxicogenomics Database

MIR4697 is affected by decabromodiphenyl ether [PMID 34166751].